Pathway figure: Cancer derived peptide of vacuolar ATPase ‘a2’ isoform promotes neutrophil migration by autocrine secretion of IL-8
Paper: Cancer derived peptide of vacuolar ATPase ‘a2’ isoform promotes neutrophil migration by autocrine secretion of IL-8. Safaa A. Ibrahim, et al. Sci Rep. 2016;6:36865. PMC5109272, F7
Possible Homo sapiens genes, matched automatically to the figure's text: ACTB, ACTG1, ACTA2, ACTG2, ACTA1, SRC, CXCL8, ACTC1, PTK2, CSF2RA, NFKB1

Caption: Cancer cells express a2V on the surface and secrete a2NTD in the released microvesicles. a2NTD activates NF-κB pathway in neutrophils that drives the synthesis and secretion of increased levels of IL-8 by neutrophils. Secreted IL-8 acts in an autocrine manner by binding to CXCR-1 and CXCR-2 on neutrophil. These are associated with actin polymerization, increased Mac-1expression and activation as well as FAK and Src activation. Together a2NTD treatment leads to promoted neutrophil migration suggesting a2NTD as a potential neutrophil chemo-attractant in tumor site.
